Tylosin (cpd01036) in ModelSEED biochemistry

formula C46H78NO17, charge 1, mass 916.0; SMILES CC[C@H]1OC(=O)C[C@@H](O)[C@H](C)[C@@H](O[C@@H]2O[C@H](C)[C@@H](O[C@H]3C[C@@](C)(O)[C@@H](O)[C@H](C)O3)[C@H]([NH+](C)C)[C@H]2O)[C@@H](CC=O)C[C@@H](C)C(=O)/C=C/C(C)=C/[C@@H]1CO[C@@H]1O[C@H](C)[C@@H](O)[C@@H](OC)[C@H]1OC; InChIKey WBPYTXDJUQJLPQ-VMXQISHHSA-O

Synonyms: [(2R,3R,4E,6E,9R,11R,12S,13S,14R)-12-{[3,6-dideoxy-4-O-(2,6-dideoxy-3-C-methyl-alpha-L-ribo-hexopyranosyl)-3-(dimethylazaniumyl)-beta-D-glucopyranosyl]oxy}-2-ethyl-14-hydroxy-5,9,13-trimethyl-8,16-dioxo-11-(2-oxoethyl)oxacyclohexadeca-4,6-dien-3-yl]methyl 6-deoxy-2,3-di-O-methyl-beta-D-allopyranoside; tylosin A

KEGG C01457; MetaCyc TYLOSIN; ChEBI 77047

Formed in:
- S-Adenosyl-L-methionine + Macrocin <=> S-Adenosyl-homocysteine + H+ + Tylosin (rxn02051, EC 2.1.1.101)
- H2O [inside] + ATP [inside] + Tylosin [inside] => ADP [inside] + Phosphate [inside] + H+ [inside] + Tylosin [outside] (rxn18894, EC 3.6.3.44)
- NADP + dihydrotylosin <=> NADPH + H+ + Tylosin (rxn43843)
- S-Adenosyl-L-methionine + macrocin <=> S-Adenosyl-homocysteine + H+ + Tylosin (rxn49127)
Consumed in:
- UDP-glucose + Tylosin <=> UDP + H+ + 2'-[O-(beta-D-glucopyranosyl)]-tylosin (rxn45698)